Relations of Homo sapiens UNC45B in Comparative Toxicogenomics Database, through Pathway Commons
Gene-to-gene relations here were derived automatically, often by joining two papers through a shared chemical. They need not mean that one gene acts on the other.

UNC45B is affected by Aflatoxin B2 alpha [PMID 30157460]; CGP 52608 [PMID 28238834]; Cuprizon [PMID 34122009]; aflatoxin B1 [PMID 21641981]; benzatropine [PMID 34122009]; benzo[a]pyrene [PMID 27901495]; bisphenol A [PMID 37567409]; clozapine [PMID 34122009]; cyclosporin A [PMID 27989131]; doxorubicin [PMID 29803840]; paracetamol [PMID 26690555]; triclosan [PMID 30510588].
UNC45B is in a complex with RORA.